EC 3.4.23.5: cathepsin D (BRENDA) (part 3 of 7)
Reaction: Specificity similar to, but narrower than, that of pepsin A. Does not cleave the Gln4-His bond in B chain of insulin

Nielsen, L.B.; Nielsen, H.H. Purification and characterization of cathepsin D from herring muscle (Clupea harengus) (2001), Comp. Biochem. Physiol. B, 128, 351-363.
Organisms: Clupea harengus
Substrates and products: actin + H2O -> ?; Hemoglobin + H2O -> ?; insulin beta-chain -> ? (preferential cleavage in decreasing order: L15-Y16, Y16-L17, A14-L15); myosin + H2O -> ?; tropomyosin + H2O -> ?
Specific activity: 8263 µmol/min/mg (pH 2.5, 20°C)
Source tissue: muscle
Post-translational modification: glycoprotein (contains one N-linked carbohydrate moiety of high-mannose type)
Subunits: monomer (1 * 38000, SDS-PAGE)
Molecular weight: 38000 Da (1 * 38000, SDS-PAGE); 39000 Da (gel filtration)
pH optimum: 2.5
pI: 6.8

Komai, T.; Kawabata, C.; Amano, M.; Lee, B.R.; Ichishima, E. Todarepsin, a new cathepsin D from hepatopancreas of Japanese common squid (Todarodes pacificus) (2004), Comp. Biochem. Physiol. B, 137, 373-382.
Organisms: Todarodes pacificus
Protein: Japanese common squid
Substrates and products: 7-methoxycoumarin-4-yl-GKPILFFRLK(2,4-dinitrophenyl)-D-Arg + H2O -> ?; 7-methoxycoumarin-4-yl-SEVNLDAEFRK(2,4-dinitrophenyl)RR + H2O -> ?; acid-denatured casein + H2O -> ?; Acid-denatured hemoglobin + H2O -> ?; amyloid beta-protein + H2O -> ?; preferrence for hydrophobic amino acids at the scissile bond; oxidized insulin beta-chain + H2O -> ?; renin substrate tetradecapeptide + H2O -> ?
Inhibitors (-): 1,2-epoxy-3-(p-nitrophenoxy)-propane (4.5 mM, 68% residual activity); Diazoacetyl-DL-norleucine methyl ester (0.05 mM, 66% residual activity); not inhibitory: antipain, chymostatin, o-phenanthroline, phenylmethylsulfonylfluoride, iodoacetamide; pepstatin A (0.01 mM, no residual activity)
Ki: 0.0000005 mM for pepstatin A (pH 2.2, 30°C); 0.2 mM for 1,2-epoxy-3-(p-nitrophenoxy)-propane (pH 2.2, 30°C); 0.5 mM for Diazoacetyl-DL-norleucine methyl ester (pH 2.2, 30°C)
KM: 1.7 mM for 7-methoxycoumarin-4-yl-SEVNLDAEFRK(2,4-dinitrophenyl)RR (pH 2.2, 30°C); 3.2 mM for 7-methoxycoumarin-4-yl-GKPILFFRLK(2,4-dinitrophenyl)-D-Arg (pH 2.2, 30°C)
Source tissue: hepatopancreas
Subunits: monomer (x * 36500, SDS-PAGE)
Molecular weight: 35000 Da (gel filtration); 36500 Da (x * 36500, SDS-PAGE)
pH optimum: 2.2 (substrate acid-denatured casein); 3 (substrate 7-methoxycoumarin-4-yl-GKPILFFRLK(2,4-dinitrophenyl)-D-Arg); 3.5 (substrate acid-denatured hemoglobin)
pI: 8.29 (isoelectric focusing)
Thermal stability: 50 °C (rapid loss of activity)

Cho, J.H.; Park, I.Y.; Kim, H.S.; Lee, W.T.; Kim, M.S.; Kim, S.C. Cathepsin D produces antimicrobial peptide parasin I from histone H2A in the skin mucosa of fish (2002), FASEB J., 16, 429-431.
Organisms: Silurus asotus
Natural substrates and products: histone H2A + H2O -> parasin I + ? (cleavage of Ser19-Arg20 bond)
Localisation: cytoplasm
Source tissue: mucosa (inactive proform of enzyme)
Post-translational modification: proteolytic modification (induced on injury, a metalloprotease cleaves the inactive proenzyme of 40000 Da to generate active enzyme of 37000 Da)
Subunits: x * 37000, SDS-PAGE
Molecular weight: 37000 Da (x * 37000, SDS-PAGE)

Shibata, M.; Koike, M.; Waguri, S.; Zhang, G.; Koga, T.; Uchiyama, Y. Cathepsin D is specifically inhibited by deoxyribonucleic acids (2002), FEBS Lett., 517, 281-284.
Organisms: Bos taurus
Inhibitors (-): DNA18b (i.e. 5-ggctcaggtacccagaga-3, at 100 nM, 40% inhibition); DNA53b (i.e. 5-gctctagatcaatgatgatgatgatgatgctggcgtttccgaggggggcgctt-3, 80% inhibition at 100 nM, complete inhibition at 0.001 mM); inhibitory activity of DNA is significantly dependent on Tm values of each nucleotide; plasmid DNA (length 50 kbp, double strand, 50% inhibition at 60 pM)

Nogami, M.; Takatsu, A.; Endo, N.; Ishiyama, I. An immunohistochemical study on cathepsin D in human hippocampus (2000), Histochem. J., 32, 505-508.
Organisms: Homo sapiens
Localisation: cytoplasm (significant correlation between age and enzyme immunoreactivity in cytoplasm of parahippocampal glial cells, no correlation between the potmortem intervall between death and autopsy and enzyme immunoreaction in CA1 neurons)
Source tissue: hippocampus (hippocampal CA1 neurons, parahippocampal glial cells)
Application: medicine (significant correlation between age and enzyme immunoreactivity in cytoplasm of parahippocampal glial cells)

Matveyeva, M.; Hartmann, C.B.; Harrison, M.T.; Cabral, G.A.; McCoy, K.L. DELTA(9)-tetrahydrocannabinol selectively increases aspartyl cathepsin D proteolytic activity and impairs lysozyme processing by macrophages (2000), Int. J. Immunopharmacol., 22, 373-381.
Organisms: Mus musculus
Activators (+): DELTA9-tetrahydrocannabinol (at 10 nM, almost doubles enzyme activity in cell culture)
Source tissue: hybridoma cell (T-cell hybridoma)
Application: medicine (enzyme contributes to antigen-dependent processing defect in DELTA9-tetrahydrocannabinol-exposed macrophages)

Bidere, N.; Lorenzo, H.K.; Carmona, S.; Laforge, M.; Harper, F.; Dumont, C.; Senik, A. Cathepsin D triggers Bax activation, resulting in selective apoptosis-inducing factor (AIF) relocation in T lymphocytes entering the early commitment phase to apoptosis (2003), J. Biol. Chem., 278, 31401-31411.
Organisms: Homo sapiens
Inhibitors (-): pepstatin A
Source tissue: T lymphocyte
Application: medicine (inhibition of enzyme by pepstatin A inhibits early apoptotic events and delays cell death in T lymphocytes exposed to apoptotic stimuli targeting mitochondria)

Bi, X.; Haque, T.S.; Zhou, J.; Skillman, A.G.; Lin, B.; Lee, C.E.; Kuntz, I.D.; Ellman, J.A.; Lynch, G. Novel cathepsin D inhibitors block the formation of hyperphosphorylated tau fragments in hippocampus (2000), J. Neurochem., 74, 1469-1477.
Organisms: Rattus norvegicus
Inhibitors (-): CEL5-A (disruption of single- to heavy-chain formation); CEL5-G (disruption of single- to heavy-chain formation); EA-1 (disruption of single- to heavy-chain formation)
Source tissue: hippocampus (hippocampal slice cultures)
Application: medicine (inhibitors CEL5-A, CEL5-G, EA-1, block production of known precursors to neurofibrillary tangles in hippocampal slices, link of enzyme lysosomal disfunction to the etiology of Alzheimers disease)

Pimenta, D.C.; Chen, V.C.; Chao, J.; Juliano, M.A.; Juliano, L. alpha1-antichymotrypsin and kallistatin hydrolysis by human cathepsin D (2000), J. Protein Chem., 19, 411-418.
Organisms: Homo sapiens
Protein: commercial preparation
Substrates and products: 2-aminobenzoyl-AIKFFSA-(N-(2,4-dinitrophenyl)ethylenediamine) + H2O -> 2-aminobenzoyl-AIKF + FSA-(N-(2,4-dinitrophenyl)ethylenediamine); 2-aminobenzoyl-AIKFFSAQ-N-(2,4-dinitrophenyl)ethylenediamine + H2O -> 2-aminobenzoyl-AIKF + FSAQ-N-(2,4-dinitrophenyl)ethylenediamine (peptide derived from kallistatin); 2-aminobenzoyl-AIKFFSAQTNR-(N-(2,4-dinitrophenyl)ethylenediamine) + H2O -> 2-aminobenzoyl-AIKF + FSAQTNR-(N-(2,4-dinitrophenyl)ethylenediamine); 2-aminobenzoyl-AIKFFSAQTNRHILRFNR-(N-(2,4-dinitrophenyl)ethylenediamine) + H2O -> 2-aminobenzoyl-AIKF + FSAQTNRHILRFNR-(N-(2,4-dinitrophenyl)ethylenediamine); 2-aminobenzoyl-AIKFFSAQTNRHILRFNRQ-N-(2,4-dinitrophenyl)ethylenediamine + H2O -> 2-aminobenzoyl-AIKF + FSAQTNRHILRFNRQ-N-(2,4-dinitrophenyl)ethylenediamine (peptide derived from kallistatin); 2-aminobenzoyl-AIKFFSAQTNRQ-N-(2,4-dinitrophenyl)ethylenediamine + H2O -> 2-aminobenzoyl-AIKF + FSAQTNRQ-N-(2,4-dinitrophenyl)ethylenediamine (peptide derived from kallistatin); 2-aminobenzoyl-KITLLSALVETRIVRFNRQ-(N-(2,4-dinitrophenyl)ethylenediamine) + H2O -> ?; 2-aminobenzoyl-KITLLSALVETRQ-(N-(2,4-dinitrophenyl)ethylenediamine) + H2O -> ?; 2-aminobenzoyl-KITLLSAQ-(N-(2,4-dinitrophenyl)ethylenediamine) + H2O -> ?; alpha1-Antichymotrypsin + H2O -> ? (cleavage between L383S384 and between A385V386); kallistatin + H2O -> ? (cleavage between F387F388, between F388S389, between L404V405)
KM: 0.00008 mM for 2-aminobenzoyl-AIKFFSAQTNRHILRFNR-(N-(2,4-dinitrophenyl)ethylenediamine) (37°C, pH 4.0); 0.00016 mM for 2-aminobenzoyl-KITLLSALVETRIVRFNRQ-(N-(2,4-dinitrophenyl)ethylenediamine) (37°C, pH 4.0); 0.00037 mM for 2-aminobenzoyl-AIKFFSA-(N-(2,4-dinitrophenyl)ethylenediamine) (37°C, pH 4.0); 0.00046 mM for 2-aminobenzoyl-AIKFFSAQ-N-(2,4-dinitrophenyl)ethylenediamine (37°C, pH 4.0); 0.00051 mM for 2-aminobenzoyl-KITLLSAQ-(N-(2,4-dinitrophenyl)ethylenediamine) (37°C, pH 4.0); 0.00074 mM for 2-aminobenzoyl-KITLLSALVETRQ-(N-(2,4-dinitrophenyl)ethylenediamine) (37°C, pH 4.0); 0.0008 mM for 2-aminobenzoyl-AIKFFSAQTNR-(N-(2,4-dinitrophenyl)ethylenediamine) (37°C, pH 4.0); 0.00094 mM for 2-aminobenzoyl-KITLLSAQ-(N-(2,4-dinitrophenyl)ethylenediamine) (37°C, pH 4.0)
kcat: for 2-aminobenzoyl-AIKFFSAQ-N-(2,4-dinitrophenyl)ethylenediamine (37°C, pH 4.0); 0.17 s-1 for 2-aminobenzoyl-KITLLSALVETRIVRFNRQ-(N-(2,4-dinitrophenyl)ethylenediamine) (37°C, pH 4.0); 0.99 s-1 for 2-aminobenzoyl-AIKFFSAQTNRHILRFNR-(N-(2,4-dinitrophenyl)ethylenediamine) (37°C, pH 4.0); 2.3 s-1 for 2-aminobenzoyl-KITLLSAQ-(N-(2,4-dinitrophenyl)ethylenediamine) (37°C, pH 4.0); 2.44 s-1 for 2-aminobenzoyl-AIKFFSAQTNRHILRFNR-(N-(2,4-dinitrophenyl)ethylenediamine) (37°C, pH 4.0); 2.8 s-1 for 2-aminobenzoyl-KITLLSALVETRQ-(N-(2,4-dinitrophenyl)ethylenediamine) (37°C, pH 4.0); 2.94 s-1 for 2-aminobenzoyl-AIKFFSAQTNRHILRFNR-(N-(2,4-dinitrophenyl)ethylenediamine) (37°C, pH 4.0); 3.13 s-1 for 2-aminobenzoyl-AIKFFSA-(N-(2,4-dinitrophenyl)ethylenediamine) (37°C, pH 4.0); 3.6 s-1 for 2-aminobenzoyl-KITLLSAQ-(N-(2,4-dinitrophenyl)ethylenediamine) (37°C, pH 4.0); 4.16 s-1 for 2-aminobenzoyl-AIKFFSA-(N-(2,4-dinitrophenyl)ethylenediamine) (37°C, pH 4.0); 6.34 s-1 for 2-aminobenzoyl-AIKFFSAQ-N-(2,4-dinitrophenyl)ethylenediamine (37°C, pH 4.0)
Source tissue: liver

Handley, C.J.; Mok, M.T.; Ilic, M.Z.; Adcocks, C.; Buttle, D.J.; Robinson, H.C. Cathepsin D cleaves aggrecan at unique sites within the interglobular domain and chondroitin sulfate attachment regions that are also cleaved when cartilage is maintained at acid pH (2001), Matrix Biol., 20, 543-553.
Organisms: Bos taurus
Substrates and products: bovine aggrecan + H2O -> ? (cleavage at five sites within the core protein, no preferential cleqavage at any one site)
pH optimum: 5.2-6.5 (cleavage of bovine aggrecan, within this range, no change in products)

Tsukuba, T.; Okamoto, K.; Yasuda, Y.; Morikawa, W.; Nakanishi, H.; Yamamoto, K. New functional aspects of cathepsin D and cathepsin E (2000), Mol. Cells, 10, 601-611.
Organisms: Homo sapiens, Mus musculus
Source tissue: carcinoma cell (prostate carcinoma, breast carcinoma) [Homo sapiens]
Variants: mice deficient in enzyme show progressive atrophy of intestinal mucosa, a massive destruction of lymphoid organs, and a profound accumulation of ceroid lipofuscin [Mus musculus]
Application: medicine (enzyme secreted from prostate carcinoma cells is responsible for generation of angiostatin, pro-enzyme from breast cancer cells shows significantly lower angiostatin-generating activity than that from prostate carcinoma cells) [Homo sapiens]; medicine (mice deficient in enzyme show progressive atrophy of intestinal mucosa, a massive destruction of lymphoid organs, and a profound accumulation of ceroid lipofuscin) [Mus musculus]

Athauda, S.B.P.; Takahashi, K. Cleavage specificities of aspartic proteinases toward oxidized insulin B chain at different pH values (2002), Protein Pept. Lett., 9, 289-294.
Organisms: Bos taurus
Substrates and products: oxidized insulin B chain analysis of cleavage specificity at different pH-values; products: (not stated)

Yasuda, Y.; Kohmura, K.; Kadowaki, T.; Tsukuba, T.; Yamamoto, K. A new selective substrate for cathepsin E based on the cleavage site sequence of alpha2-macroglobulin (2005), Biol. Chem., 386, 299-305.
Organisms: Rattus norvegicus
Substrates and products: (7-methoxycoumarin-4-yl)acetyl-Gly-Lys-Pro-Ile-Ile-Phe-Phe-Arg-Leu-Lys(Dnp)-D-Arg-NH2 + H2O -> ?; (7-methoxycoumarin-4-yl)acetyl-Gly-Ser-Pro-Ala-Phe-Leu-Ala-Lys(Dnp)-D-Arg-NH2 + H2O -> ?; (7-methoxycoumarin-4-yl)acetyl-Gly-Ser-Ser-Ala-Phe-Leu-Ala-Phe-Lys(Dnp)-D-Arg-NH2 + H2O -> ?
Inhibitors (-): no inhibition by Ascaris pepsin inhibitor; pepstatin A
Ki: 0.0000027 mM for pepstatin A (40°C, pH 4.0, gastric cathepsin D, hydrolysis of (7-methoxycoumarin-4-yl)acetyl-Gly-Ser-Pro-Ala-Phe-Leu-Ala-Lys(Dnp)-D-Arg-NH2); 0.0000031 mM for pepstatin A (40°C, pH 4.0, spleen cathepsin D, hydrolysis of (7-methoxycoumarin-4-yl)acetyl-Gly-Ser-Pro-Ala-Phe-Leu-Ala-Lys(Dnp)-D-Arg-NH2)
KM: 0.00212 mM for (7-methoxycoumarin-4-yl)acetyl-Gly-Ser-Ser-Ala-Phe-Leu-Ala-Phe-Lys(Dnp)-D-Arg-NH2 (40°C, pH 4.0, gastric cathepsin D); 0.0022 mM for (7-methoxycoumarin-4-yl)acetyl-Gly-Ser-Pro-Ala-Phe-Leu-Ala-Lys(Dnp)-D-Arg-NH2 (40°C, pH 4.0, spleen cathepsin D); 0.00265 mM for (7-methoxycoumarin-4-yl)acetyl-Gly-Ser-Pro-Ala-Phe-Leu-Ala-Lys(Dnp)-D-Arg-NH2 (40°C, pH 4.0, gastric cathepsin D); 0.0037 mM for (7-methoxycoumarin-4-yl)acetyl-Gly-Lys-Pro-Ile-Ile-Phe-Phe-Arg-Leu-Lys(Dnp)-D-Arg-NH2 (40°C, pH 4.0, gastric cathepsin D)
kcat: 0.75 s-1 for (7-methoxycoumarin-4-yl)acetyl-Gly-Ser-Ser-Ala-Phe-Leu-Ala-Phe-Lys(Dnp)-D-Arg-NH2 (40°C, pH 4.0, gastric cathepsin D); 2.2 s-1 for (7-methoxycoumarin-4-yl)acetyl-Gly-Ser-Pro-Ala-Phe-Leu-Ala-Lys(Dnp)-D-Arg-NH2 (40°C, pH 4.0, spleen cathepsin D); 2.5 s-1 for (7-methoxycoumarin-4-yl)acetyl-Gly-Ser-Pro-Ala-Phe-Leu-Ala-Lys(Dnp)-D-Arg-NH2 (40°C, pH 4.0, gastric cathepsin D); 59.6 s-1 for (7-methoxycoumarin-4-yl)acetyl-Gly-Lys-Pro-Ile-Ile-Phe-Phe-Arg-Leu-Lys(Dnp)-D-Arg-NH2 (40°C, pH 4.0, gastric cathepsin D)
Source tissue: spleen; stomach

Johansson, P.O.; Chen, Y.; Belfrage, A.K.; Blackman, M.J.; Kvarnstroem, I.; Jansson, K.; Vrang, L.; Hamelink, E.; Hallberg, A.; Rosenquist, A.; Samuelsson, B. Design and synthesis of potent inhibitors of the malaria aspartyl proteases plasmepsin I and II. Use of solid-phase synthesis to explore novel statine motifs (2004), J. Med. Chem., 47, 3353-3366.
Organisms: Homo sapiens
Inhibitors (-): (3S,4S)-5-(4-bromobenzyloxy)-3-hydroxy-4-(2-thiophen-2-ylacetylamino)pentanoic acid [(S)-1-((S)-1-carbamoyl-3-methylbutylcarbamoyl)ethyl]amide; (3S,4S)-5-(4-bromobenzyloxy)-4-(3,3-diphenylpropionylamino)-3-hydroxypentanoic acid [(S)-1-((S)-1-carbamoyl-3-methylbutylcarbamoyl)ethyl]amide; (3S,4S)-5-(4-bromobenzyloxy)-4-diphenylacetylamino-3-hydroxypentanoic acid [(S)-1-((S)-1-carbamoyl-3-methylbutylcarbamoyl)ethyl]amide; (S)-2,3-dihydro-1H-indole-2-carboxylic acid ((1S,2S)-1-(4-bromobenzyloxymethyl)-3-[(S)-1-((S)-1-carbamoyl-3-methylbutylcarbamoyl)ethylcarbamoyl]-2-hydroxypropyl)amide; N-((1S,2S)-1-(4-bromobenzyloxymethyl)-3-[(S)-1-((S)-1-carbamoyl-3-methylbutylcarbamoyl)ethylcarbamoyl]-2-hydroxypropyl)-3,4-dichlorobenzamide; pyridine-2-carboxylic acid ((R)-1-((1S,2S)-1-(4-bromobenzyloxymethyl)-3-[(S)-1-((S)-1-carbamoyl-3-methyl-butylcarbamoyl)ethylcarbamoyl]-2-hydroxypropylcarbamoyl)-2-methylpropyl)amide; pyridine-2-carboxylic acid ((S)-1-((1S,2S)-1-(4-bromobenzyloxymethyl)-2-hydroxy-3-(2-(3-methoxyphenyl)ethylcarbamoyl)propylcarbamoyl)-2-methylpropyl)amide; pyridine-2-carboxylic acid ((S)-1-((1S,2S)-1-(4-bromobenzyloxymethyl)-3-[(S)-1-((S)-1-carbamoyl-3-methyl-butylcarbamoyl)ethylcarbamoyl]-2-hydroxypropylcarbamoyl)-2-methylpropyl)amide; pyridine-2-carboxylic acid ((S)-1-((1S,2S)-1-benzyloxymethyl-3-[(S)-1-((S)-1-carbamoyl-3-methylbutylcarbamoyl)ethylcarbamoyl]-2-hydroxypropylcarbamoyl)-2-methylpropyl)amide; pyridine-2-carboxylic acid ((S)-1-((1S,2S)-3-((S)-1-((S)-1-carbamoyl-3-methylbutylcarbamoyl)ethylcarbamoyl)-2-hydroxy-1-phenethylpropylcarbamoyl)-2-methylpropyl)amide; pyridine-2-carboxylic acid ((S)-1-[(1S,2S)-1-(4-bromobenzyloxymethyl)-2-hydroxy-3-(2-phenylaminoethyl-carbamoyl)propylcarbamoyl]-2-methylpropyl)amide; pyridine-2-carboxylic acid ((S)-1-[(1S,2S)-1-(4-bromobenzyloxymethyl)-2-hydroxy-3-(3-phenylpropylcarbamoyl)propylcarbamoyl]-2-methylpropyl)amide; pyridine-2-carboxylic acid ((S)-1-[(1S,2S)-1-(4-bromobenzyloxymethyl)-3-(4-cyanobenzylcarbamoyl)-2-hydroxypropylcarbamoyl]-2-methylpropyl)amide; pyridine-2-carboxylic acid ((S)-1-[(1S,2S)-1-(4-bromobenzyloxymethyl)-3-(cyclohexylmethylcarbamoyl)-2-hydroxypropylcarbamoyl]-2-methylpropyl)amide; pyridine-2-carboxylic acid ((S)-1-[(1S,2S)-1-(4-bromobenzyloxymethyl)-3-butylcarbamoyl-2-hydroxypropylcarbamoyl]-2-methylpropyl)amide; pyridine-2-carboxylic acid ((S)-1-[(1S,2S)-1-(4-bromobenzyloxymethyl)-3-cyclohexylcarbamoyl-2-hydroxypropylcarbamoyl]-2-methylpropyl)amide
Ki: 0.035 mM for (3S,4S)-5-(4-bromobenzyloxy)-3-hydroxy-4-(2-thiophen-2-ylacetylamino)pentanoic acid [(S)-1-((S)-1-carbamoyl-3-methylbutylcarbamoyl)ethyl]amide; 0.041 mM for pyridine-2-carboxylic acid ((S)-1-((1S,2S)-1-benzyloxymethyl-3-[(S)-1-((S)-1-carbamoyl-3-methylbutylcarbamoyl)ethylcarbamoyl]-2-hydroxypropylcarbamoyl)-2-methylpropyl)amide; 0.041 mM for pyridine-2-carboxylic acid ((R)-1-((1S,2S)-1-(4-bromobenzyloxymethyl)-3-[(S)-1-((S)-1-carbamoyl-3-methyl-butylcarbamoyl)ethylcarbamoyl]-2-hydroxypropylcarbamoyl)-2-methylpropyl)amide; 0.049 mM for pyridine-2-carboxylic acid ((S)-1-((1S,2S)-1-(4-bromobenzyloxymethyl)-3-[(S)-1-((S)-1-carbamoyl-3-methyl-butylcarbamoyl)ethylcarbamoyl]-2-hydroxypropylcarbamoyl)-2-methylpropyl)amide; 0.052 mM for (3S,4S)-5-(4-bromobenzyloxy)-4-diphenylacetylamino-3-hydroxypentanoic acid [(S)-1-((S)-1-carbamoyl-3-methylbutylcarbamoyl)ethyl]amide; 0.1 mM for (3S,4S)-5-(4-bromobenzyloxy)-4-(3,3-diphenylpropionylamino)-3-hydroxypentanoic acid [(S)-1-((S)-1-carbamoyl-3-methylbutylcarbamoyl)ethyl]amide; 0.14 mM for pyridine-2-carboxylic acid ((S)-1-((1S,2S)-1-(4-bromobenzyloxymethyl)-2-hydroxy-3-(2-(3-methoxyphenyl)ethylcarbamoyl)propylcarbamoyl)-2-methylpropyl)amide; 0.217 mM for pyridine-2-carboxylic acid ((S)-1-[(1S,2S)-1-(4-bromobenzyloxymethyl)-3-cyclohexylcarbamoyl-2-hydroxypropylcarbamoyl]-2-methylpropyl)amide; 0.265 mM for pyridine-2-carboxylic acid ((S)-1-[(1S,2S)-1-(4-bromobenzyloxymethyl)-2-hydroxy-3-(2-phenylaminoethyl-carbamoyl)propylcarbamoyl]-2-methylpropyl)amide; 0.322 mM for (S)-2,3-dihydro-1H-indole-2-carboxylic acid ((1S,2S)-1-(4-bromobenzyloxymethyl)-3-[(S)-1-((S)-1-carbamoyl-3-methylbutylcarbamoyl)ethylcarbamoyl]-2-hydroxypropyl)amide; 0.459 mM for pyridine-2-carboxylic acid ((S)-1-[(1S,2S)-1-(4-bromobenzyloxymethyl)-2-hydroxy-3-(3-phenylpropylcarbamoyl)propylcarbamoyl]-2-methylpropyl)amide; 0.473 mM for pyridine-2-carboxylic acid ((S)-1-[(1S,2S)-1-(4-bromobenzyloxymethyl)-3-butylcarbamoyl-2-hydroxypropylcarbamoyl]-2-methylpropyl)amide; 0.586 mM for pyridine-2-carboxylic acid ((S)-1-[(1S,2S)-1-(4-bromobenzyloxymethyl)-3-(cyclohexylmethylcarbamoyl)-2-hydroxypropylcarbamoyl]-2-methylpropyl)amide; 0.623 mM for pyridine-2-carboxylic acid ((S)-1-[(1S,2S)-1-(4-bromobenzyloxymethyl)-3-(4-cyanobenzylcarbamoyl)-2-hydroxypropylcarbamoyl]-2-methylpropyl)amide; 0.98 mM for pyridine-2-carboxylic acid ((S)-1-((1S,2S)-3-((S)-1-((S)-1-carbamoyl-3-methylbutylcarbamoyl)ethylcarbamoyl)-2-hydroxy-1-phenethylpropylcarbamoyl)-2-methylpropyl)amide; 1.807 mM for N-((1S,2S)-1-(4-bromobenzyloxymethyl)-3-[(S)-1-((S)-1-carbamoyl-3-methylbutylcarbamoyl)ethylcarbamoyl]-2-hydroxypropyl)-3,4-dichlorobenzamide
Source tissue: liver

Johansson, P.O.; Lindberg, J.; Blackman, M.J.; Kvarnstroem, I.; Vrang, L.; Hamelink, E.; Hallberg, A.; Rosenquist, A.; Samuelsson, B. Design and synthesis of potent inhibitors of plasmepsin I and II: X-ray crystal structure of inhibitor in complex with plasmepsin II (2005), J. Med. Chem., 48, 4400-4409.
Organisms: Homo sapiens
Inhibitors (-): N-((1S,2S)-1-(4-benzo[1,3]dioxol-5-yl-benzyloxymethyl)-3-[(S)-1-((S)-1-carbamoyl-3-methyl-butylcarbamoyl)-ethylcarbamoyl]-2-hydroxy-propyl)-2,4,6-trifluorobenzamide; N-((1S,2S)-1-(biphenyl-4-ylmethoxymethyl)-3-[(S)-1-((S)-1-carbamoyl-3-methyl-butylcarbamoyl)-ethylcarbamoyl]-2-hydroxy-propyl)-2,4,6-trifluorobenzamide; N-[(1S,2S)-1-(biphenyl-4-ylmethoxymethyl)-3-cyclo-hexylcarbamoyl-2-hydroxypropyl]-2,4,6-trifluorobenzamide; N-[(1S,2S)-3-cyclohexylcarbamoyl-2-hydroxy-1-(4-thiophen-3-yl-benzyloxymethyl)-propyl]-2,4,6-trifluorobenzamide; N-[(1S,2S)-3-[(S)-1-((S)-1-carbamoyl-3-methyl-butyl-carbamoyl)-ethylcarbamoyl]-2-hydroxy-1-(4-thiophen-3-yl-benzyloxymethyl)-propyl]-2,4,6-trifluorobenzamide; pyridine-2-carboxylic acid ((S)-1-((1S,2S)-1-(3-bromobenzyloxymethyl)-3-[(S)-1-((S)-1-carbamoyl-3-methylbutylcarbamoyl)-ethylcarbamoyl]-2-hydroxypropylcarbamoyl)-2-methyl-propyl)-amide; pyridine-2-carboxylic acid ((S)-1-((1S,2S)-1-(4-benzo-[1,3]dioxol-5-yl-benzyloxymethyl)-3-[(S)-1-((S)-1-carbamoyl-3-methyl-butylcarbamoyl)-ethylcarbamoyl]-2-hydroxypropylcarbamoyl)-2-methylpropyl)-amide; pyridine-2-carboxylic acid ((S)-1-((1S,2S)-1-(biphenyl-3-ylmethoxymethyl)-3-[(S)-1-((S)-1-carbamoyl-3-methyl-butylcarbamoyl)-ethylcarbamoyl]-2-hydroxy-propylcar-bamoyl)-2-methyl-propyl)-amide; pyridine-2-carboxylic acid ((S)-1-((1S,2S)-1-(biphenyl-4-ylmethoxymethyl)-3-[(S)-1-((S)-1-carbamoyl-3-methyl-butylcarbamoyl)-ethylcarbamoyl]-2-hydroxy-propylcarbamoyl)-2-methyl-propyl)-amide; pyridine-2-carboxylic acid ((S)-1-[(1S,2S)-1-(4-benzo-[1,3]dioxol-5-yl-benzyloxymethyl)-3-butylcarbamoyl-2-hydroxy-propylcarbamoyl]-2-methyl-propyl)-amide; pyridine-2-carboxylic acid ((S)-1-[(1S,2S)-1-(biphenyl-4-ylmethoxymethyl)-3-butylcarbamoyl-2-hydroxy-propylcarbamoyl]-2-methylpropyl)-amide; pyridine-2-carboxylic acid ((S)-1-[(1S,2S)-3-butylcarbamoyl-2-hydroxy-1-(4-thiophen-3-yl-benzyloxymethyl)-propylcarbamoyl]-2-methyl-propyl)-amide; pyridine-2-carboxylic acid ((S)-1-[(1S,2S)-3-[(S)-1-((S)-1-carbamoyl-3-methyl-butylcarbamoyl)-ethylcarbamoyl]-2-hydroxy-1-(4-thiophen-3-yl-benzyloxymethyl)-propyl-carbamoyl]-2-methyl-propyl)-amide; pyridine-2-carboxylic acid ((S)-1-[(1S,2S)-3-[(S)-1-((S)-1-carbamoyl-3-methylbutylcarbamoyl)-ethylcarbamoyl]-2-hydroxy-1-(3-thiophen-3-yl-benzyloxymethyl)-propylcarbamoyl]-2-methylpropyl)-amide; pyridine-2-carboxylic acid((S)-1-[(1S,2S)-3-[(S)-1-((S)-1-carbamoyl-3-methyl-butylcarbamoyl)-ethylcarbamoyl]-2-hydroxy-1-(4-thiophen-3-yl-benzyloxymethyl)-propyl-carbamoyl]-2-methyl-propyl)-amide
Source tissue: liver
Ki (mM): 0.0000007 pyridine-2-carboxylic acid ((S)-1-((1S,2S)-1-(4-benzo-[1,3]dioxol-5-yl-benzyloxymethyl)-3-[(S)-1-((S)-1-carbamoyl-3-methyl-butylcarbamoyl)-ethylcarbamoyl]-2-hydroxypropylcarbamoyl)-2-methylpropyl)-amide; 0.0000016 pyridine-2-carboxylic acid ((S)-1-[(1S,2S)-3-[(S)-1-((S)-1-carbamoyl-3-methylbutylcarbamoyl)-ethylcarbamoyl]-2-hydroxy-1-(3-thiophen-3-yl-benzyloxymethyl)-propylcarbamoyl]-2-methyl-propyl)-amide; 0.0000025 pyridine-2-carboxylic acid ((S)-1-((1S,2S)-1-(biphenyl-4-ylmethoxymethyl)-3-[(S)-1-((S)-1-carbamoyl-3-methyl-butylcarbamoyl)-ethylcarbamoyl]-2-hydroxy-propylcarbamoyl)-2-methyl-propyl)-amide; 0.0000032 pyridine-2-carboxylic acid ((S)-1-[(1S,2S)-3-[(S)-1-((S)-1-carbamoyl-3-methyl-butylcarbamoyl)-ethylcarbamoyl]-2-hydroxy-1-(4-thiophen-3-yl-benzyloxymethyl)-propyl-carbamoyl]-2-methyl-propyl)-amide; 0.0000039 pyridine-2-carboxylic acid ((S)-1-((1S,2S)-1-(biphenyl-3-ylmethoxymethyl)-3-[(S)-1-((S)-1-carbamoyl-3-methyl-butylcarbamoyl)-ethylcarbamoyl]-2-hydroxy-propylcar-bamoyl)-2-methyl-propyl)-amide; 0.000032 pyridine-2-carboxylic acid ((S)-1-((1S,2S)-1-(3-bromobenzyloxymethyl)-3-[(S)-1-((S)-1-carbamoyl-3-methylbutylcarbamoyl)-ethylcarbamoyl]-2-hydroxypropylcarbamoyl)-2-methyl-propyl)-amide; 0.000045 pyridine-2-carboxylic acid ((S)-1-[(1S,2S)-1-(4-benzo-[1,3]dioxol-5-yl-benzyloxymethyl)-3-butylcarbamoyl-2-hydroxy-propylcarbamoyl]-2-methyl-propyl)-amide; 0.000241 pyridine-2-carboxylic acid ((S)-1-[(1S,2S)-3-butylcarbamoyl-2-hydroxy-1-(4-thiophen-3-yl-benzyloxymethyl)-propylcarbamoyl]-2-methyl-propyl)-amide; 0.000481 pyridine-2-carboxylic acid ((S)-1-[(1S,2S)-1-(biphenyl-4-ylmethoxymethyl)-3-butylcarbamoyl-2-hydroxy-propylcarbamoyl]-2-methylpropyl)-amide; 0.00144 N-[(1S,2S)-3-[(S)-1-((S)-1-carbamoyl-3-methyl-butyl-carbamoyl)-ethylcarbamoyl]-2-hydroxy-1-(4-thiophen-3-yl-benzyloxymethyl)-propyl]-2,4,6-trifluorobenzamide; 0.00173 N-((1S,2S)-1-(biphenyl-4-ylmethoxymethyl)-3-[(S)-1-((S)-1-carbamoyl-3-methyl-butylcarbamoyl)-ethylcarbamoyl]-2-hydroxy-propyl)-2,4,6-trifluorobenzamide; 0.002701 N-((1S,2S)-1-(4-benzo[1,3]dioxol-5-yl-benzyloxymethyl)-3-[(S)-1-((S)-1-carbamoyl-3-methyl-butylcarbamoyl)-ethylcarbamoyl]-2-hydroxy-propyl)-2,4,6-trifluorobenzamide; 0.0036 N-[(1S,2S)-1-(biphenyl-4-ylmethoxymethyl)-3-cyclo-hexylcarbamoyl-2-hydroxypropyl]-2,4,6-trifluorobenzamide; 0.00494 N-[(1S,2S)-3-cyclohexylcarbamoyl-2-hydroxy-1-(4-thiophen-3-yl-benzyloxymethyl)-propyl]-2,4,6-trifluorobenzamide

Karwowska, A.; Roszkowska-Jakimiec, W.; Dabrowska, E.; Gacko, M.; Chlabicz, M. The effect of temperature, acidification, and alkalization changes as well as ethanol on salivary cathepsin D activity (2006), Adv. Med. Sci., 51 Suppl 1, 59-61.
Organisms: Homo sapiens
Substrates and products: Hemoglobin + H2O -> ?
Inhibitors (-): ethanol (high-proof alcoholic beverages)
Specific activity: activity of cathepsin D undergoes inactivation at the temperature of 50-60°C and at pH of 2.0 and pH of 8.0-10.0. Enzyme activity is also decreased by high concentrations of ethanol and high-proof alcoholic beverages
Source tissue: saliva
pH optimum: 4
pH range: 3-8
Temperature optimum: 20 °C
Temperature range: 50 °C
pH stability: 2 (inactivation at); 8-10 (inactivation at)
Thermal stability: 50-60 °C (inactivation at the temperature of 50-60°C)
Names used: cathepsin D

Schechter, I.; Ziv, E. Kinetic properties of cathepsin D and BACE 1 indicate the need to search for additional beta-secretase candidate(s) (2008), Biol. Chem., 389, 313-320.
Organisms: Homo sapiens, Sus scrofa
Substrates and products: EEISEVKMDAEFRG + H2O -> EEISEVKM + DAEFRG (beta-secretase activity assay: wild-type peptide substrate (14-mer) of the amyloid precursor protein. Cathepsin D shows only poor activity towards the wild-type beta-site sequence) [Homo sapiens, Sus scrofa]; EEISEVNLDAEFRG + H2O -> EEISEVNL + DAEFRG (beta-secretase activity assay: mutated Swedish family (SW) peptide subtrate (14-mer) with the two mutated residues flanking the beta-site of the amyloid precursor protein) [Homo sapiens, Sus scrofa]; SEVKMDAEFR + H2O -> SEVKM + DAEFR (beta-secretase activity assay: wild-type peptide substrate (10-mer) of the beta-site of the amyloid precursor protein. Cathepsin D shows only poor activity towards the wild-type beta-site sequence) [Homo sapiens, Sus scrofa]; SEVNLDAEFR + H2O -> SEVNL + DAEFR (beta-secretase activity assay: mutated Swedish family (SW) peptide subtrate (10-mer) with the two mutated residues flanking the beta-site of the amyloid precursor protein) [Homo sapiens, Sus scrofa]
Inhibitors (-): pepstatin A (strongly inhibits the cleavage of wild-tpye and mutated Swedish family peptide substrate bearing two mutated residues in the beta-site of the amyloid precursor protein) [Homo sapiens, Sus scrofa]
KM: 0.62 mM for EEISEVNLDAEFRG [Sus scrofa]; 1.1 mM for EEISEVNLDAEFRG [Homo sapiens]; 1.45 mM for SEVNLDAEFR [Sus scrofa]; 1.67 mM for SEVNLDAEFR [Homo sapiens]
kcat: 1.5 s-1 for EEISEVNLDAEFRG [Sus scrofa]; 8.8 s-1 for SEVNLDAEFR [Homo sapiens]; 29 s-1 for SEVNLDAEFR [Sus scrofa]; 31.4 s-1 for EEISEVNLDAEFRG [Homo sapiens]; 56.1 s-1 for EEISEVNLDAEFRG [Sus scrofa]
Source tissue: brain [Sus scrofa]; brain (by Western blot analysis it is shown that cathepsin is approximately 280fold more abundant in human brain than BACE-1) [Homo sapiens]
Purification: purified from a bovine brain homogenate [Sus scrofa]
Application: medicine (beta-secretase activity in brain is mainly due to cathepsin D. As cathepsin D shows poor activity towards the wild-type beta-site of the amyloid precursor protein it is necessary to continue the search for additional beta-secretase candidates) [Homo sapiens, Sus scrofa]
Names used: cathepsin D [Homo sapiens, Sus scrofa]

Gui, Z.Z.; Lee, K.S.; Kim, B.Y.; Choi, Y.S.; Wei, Y.D.; Choo, Y.M.; Kang, P.D.; Yoon, H.J.; Kim, I.; Je, Y.H.; Seo, S.J.; Lee, S.M.; Guo, X.; Sohn, H.D.; Jin, B.R. Functional role of aspartic proteinase cathepsin D in insect metamorphosis (2006), BMC Dev. Biol., 6, 49.
Organisms: Bombyx mori
Protein: Q7Z1E4
Source tissue: larval integument (cathepsin D of the silkworm Bombyx mori (BmCatD) is ecdysone-induced, differentially and spatially expressed in the larval fat body of the final instar and in the larval gut of pupal stage, and its expression leads to programmed cell death. Furthermore, BmCatD is highly induced in the fat body of baculovirus-infected Bombyx mori larvae)
Variants: RNA interference-mediated BmCatD knock-down inhibits programmed cell death of the larval fat body, resulting in the arrest of larval-pupal transformation. BmCatD RNA interference also inhibits the programmed cell death of larval gut during pupal stage
Cloning: baculovirus expression vector system, using the Autographa californica nucleopolyhedrovirus (AcNPV) and insect cell line Sf9, is employed for the production of recombinant BmCatD protein
Application: medicine (it is shown that BmCatD is critically involved in the programmed cell death of the larval fat body and larval gut in silkworm metamorphosis)
Names used: BmCatD; cathepsin D

Trincheri, N.F.; Nicotra, G.; Follo, C.; Castino, R.; Isidoro, C. Resveratrol induces cell death in colorectal cancer cells by a novel pathway involving lysosomal cathepsin D (2007), Carcinogenesis, 28, 922-931.
Organisms: Homo sapiens
Inhibitors (-): pepstatin A (it is shown that Pepstatin A prevents polyphenol resveratrol (RV)-mediated cytotoxicity in human colorectal cancer cells)
Localisation: lysosome
Source tissue: colorectal cancer cell line (human colorectal cancer cell line DLD1 and HT29 are used)
Variants: inhibition of cathepsin D by RNA interference precludes Bax oligomerization, permeabilization of mitochondrial membrane, cytosolic translocation of cytochrome c, caspase 3 activation and polyphenol resveratrol mediated cell death in human colorectal cancer cells
Application: medicine (results identify the lysosome as a novel target of polyphenol resveratrol activity and demonstrate a hierarchy of the proteolytic pathways involved in its cytotoxic mechanism in which the lysosomal cathepsin D acts upstream of the cytosolic caspase activation. Any metabolic, pharmacologic or genetic conditions affecting cathepsin D expression and/or activity can reflect on the sensitivity of cancer cells to polyphenol resveratrol)
Names used: cathepsin D

Minarowska, A.; Minarowski, L.; Karwowska, A.; Sands, D.; Dabrowska, E. The activity of cathepsin D in saliva of cystic fibrosis patients (2007), Folia Histochem. Cytobiol., 45, 165-168.
Organisms: Homo sapiens
Substrates and products: Acid-denatured hemoglobin + H2O -> ?
Specific activity: the activity of CTSD in controls is 45.9 Tyr nmol/mL/4h before stimulation and 109.3 Tyr nmol/mL/4h after stimulation of excretion with paraffin pledgets. In cystic fibrosis group CTSD activity before stimulation is 134.5 Tyr nmol/mL/4h and after stimulation 134.4 Tyr nmol/mL/4h
Source tissue: saliva
pH optimum: 3.5 (assay at)
Temperature optimum: 35 °C (assay at)
Application: medicine (the activity of cathepsin D in saliva of cystic fibrosis patients is significantly higher than in healthy controls before the stimulation of excretion with paraffin pledgets)
Names used: cathepsin D; CTSD

Follo, C.; Castino, R.; Nicotra, G.; Trincheri, N.F.; Isidoro, C. Folding, activity and targeting of mutated human cathepsin D that cannot be processed into the double-chain form (2007), Int. J. Biochem. Cell Biol., 39, 638-649.
Organisms: Homo sapiens
Substrates and products: Bovine hemoglobin + H2O -> ? (conjugated to the fluorochrome 6-((7-amino-4-methylcoumarin-3-acetyl) amino) hexanoic acid, succinimidyl ester)
Inhibitors (-): pepstatin A
Post-translational modification: human cathepsin D is synthesized as a di-glycosylated precursor of approximately 53 kDa that is processed by proteolysis first into an intermediate single-chain of 48 kDa and eventually into the mature double-chain form
Variants: a mutant cathepsin D protein is generated replacing the stretch from T155 to K175 (comprising the beta-hairpin loop) with the corresponding sequence S152-V159 of Clupea harengus. The mutant is successfully expressed in rodent cells (Neuro2A, L929 and DLD1 cells), reaches the lysosome and is stable as a single-chain peptide (47 kDa), bears high-mannose type sugars, binds to pepstatin A and is enzymatically active, indicating that it is correctly folded
Molecular weight: 48000 Da (intermediate, single-chain CD); 53000 Da (precursor)
pH optimum: 3.6-5 (assay at)
Purification: using Pepstatin A-affinity purification
Application: molecular biology (insights on the amino acid region involved in the terminal processing of human cathepsin D and on the function of the processing beta-hairpin loop are provided)
Names used: cathepsin D